ugt1b2 (ZFIN:ZDB-GENE-080227-11)
Organism: Danio rerio
Type: Gene Ontology causal activity model

Annotated activities:
- ugt1b2 has glucuronosyltransferase activity [PMID 24728488]